EC 2.4.2.28: S-methyl-5'-thioadenosine phosphorylase (BRENDA) (part 1 of 7)
Reaction: S-methyl-5'-thioadenosine + phosphate = adenine + S-methyl-5-thio-alpha-D-ribose 1-phosphate
Class: Transferases > Glycosyltransferases > Pentosyltransferases
Synonyms: 5'-deoxy-5'-methylthioadenosine phosphorylase, 5'-deoxy-5'-methylthioadenosine phosphorylase II, 5'-deoxy-5'-methylthioadenosine:orthophosphate methylthioribosyltransferase, 5'-methylthioadenosine nucleosidase, 5'-methylthioadenosine phosphorylase, 5'-methylthioadenosine/S-adenosylhomocysteine nucleosidase, 5-methylthioadenosine phosphorylase, 5’-methylthioadenosine phosphorylase, MeSAdo phosphorylase, MeSAdo/Ado phosphorylase, methylthioadenosine nucleosidase, methylthioadenosine nucleoside phosphorylase, methylthioadenosine phosphorylase, MTA phosphorylase, MTAN, MTAN1, MTAN2, MTAP, Mtap protein, MTAPase, MTN1, MTN2, PfMTAP, phosphorylase, methylthioadenosine, RSFP, Rv0535, SsMTAP, SsMTAP II, SsMTAPII, SSO2343
BRENDA pathways: methionine metabolism; purine metabolism
KEGG pathways: Cysteine and methionine metabolism; Purine metabolism
MetaCyc pathways: 5'-deoxyadenosine degradation I; S-methyl-5'-thioadenosine degradation II; S-methyl-5'-thioadenosine degradation III; adenine and adenosine salvage I; adenine and adenosine salvage III; adenine and adenosine salvage V; adenosine nucleotides degradation II; guanine and guanosine salvage I; guanosine nucleotides degradation III; nucleoside and nucleotide degradation (archaea); purine deoxyribonucleosides degradation I; purine ribonucleosides degradation; salinosporamide A biosynthesis

Protein:
- Rattus norvegicus, Caldariella acidophila, Saccharolobus solfataricus, Homo sapiens, Mus musculus, Trypanosoma brucei brucei, Leishmania donovani, Drosophila melanogaster, Bos taurus, Sus scrofa, Pyrococcus furiosus, Saccharomyces cerevisiae, Escherichia coli, Streptococcus pneumoniae, Trypanosoma brucei, Trypanosoma brucei TC221, Leishmania infantum, Leishmania infantum LV50, Aeropyrum pernix [Pegg 1969, Carteni'-Farina 1979, Garbers 1978, Lee 1993, Cacciapuoti 1992, Toorchen 1991, Savarese 1990, Ghoda 1988, Koszalka 1986, White 1982, Shugart 1981, Savarese 1981, Shugart 1979, Zappia 1983, Zappia 1978, Ferro 1979, Della Ragione 1986, Della Ragione 1990, Fabianowska-Majewska 1994, Della Ragione 1996, Yu 1997, Bacchi 1999, Appleby 1999, Slominska 2000, Tang 2000]
- further papers [Cacciapuoti 2001, Cacciapuoti 2003, Behrmann 2003, Kadariya 2002, Kung 2005, Cacciapuoti 2004, Cacciapuoti 2005, Subhi 2003, Evans 2004, Wild 2006, Singh 2006, Evans 2005, Parker 2005, Siu 2008, Alhebshi 2008, Fernandez-Irigoyen 2008, Miyazaki 2007, Basu 2007, Watanabe 2008, Luo 2008, Kadariya 2009, Sommer 2010, Lubin 2009, Longshaw 2010, Cacciapuoti 2012]
- further papers [Porcelli 1997, Vodnala 2016, Becker 2015, Czech 2013, Firestone 2017, Abid 2017, Schollmeyer 2023]
- O157:H7 EDL933; Escherichia coli, Escherichia coli O157:H7 EDL933 [Gutierrez 2009]
- Wistar; Rattus norvegicus, Rattus norvegicus Wistar [Slominska 2000]
- strains BB170 and BB120; Vibrio harveyi [Gutierrez 2009]
- telomeric methylthioadenosine phosphorylase gene MTAP; Homo sapiens [Karikari 2005]
- BMEII0888 (Q8YBL1); Brucella melitensis [Kang 2014]
- C6KFA4; uncultured bacterium [Bartasun 2013]
- I0B503; Schistosoma mansoni [Torini 2016]
- MTAP (Q13126); Homo sapiens [Nobori 1996, Lee 2004, Williamson 2007, Guan 2011, Guan 2013, Lv 2013, Bistulfi 2016, Amano 2022]
- MTAP (Q13126) (recombinant); Homo sapiens [Singh 2004]
- Mtap (Q9CQ65); Mus musculus [Fernandez-Irigoyen 2008]
- MTN1 (Q9T0I8); Arabidopsis thaliana [Oh 2008]
- MTN2 (Q7XA67), MTN1 (Q9T0I8); Arabidopsis thaliana [Siu 2008, Park 2009]
- mtnP (O06401); Mycobacterium tuberculosis [Buckoreelall 2012]
- mtnP (Q8U4Q8); Pyrococcus furiosus [Cacciapuoti 2011]
- mtnP (Q97W94); Saccharolobus solfataricus, Saccharolobus solfataricus P2 [Zhang 2006, Zhang 2012, Bagarolo 2015]
- SSO2706 (P50389); Saccharolobus solfataricus [Cacciapuoti 1994, Cacciapuoti 1999, Appleby 2001, Cacciapuoti 1996]

Reaction and mechanism:
- S-methyl-5'-thioadenosine + phosphate = adenine + S-methyl-5-thio-alpha-D-ribose 1-phosphate (3 binding sites between substrate and enzyme); Homo sapiens [Zappia 1978]
- S-methyl-5'-thioadenosine + phosphate = adenine + S-methyl-5-thio-alpha-D-ribose 1-phosphate (active and substrate-binding sites, three-dimensional structures); Homo sapiens, Saccharolobus solfataricus [Appleby 1999, Appleby 2001]
- S-methyl-5'-thioadenosine + phosphate = adenine + S-methyl-5-thio-alpha-D-ribose 1-phosphate (catalytic mechanism); Homo sapiens, Saccharolobus solfataricus [Appleby 1999, Appleby 2001]
- S-methyl-5'-thioadenosine + phosphate = adenine + S-methyl-5-thio-alpha-D-ribose 1-phosphate (equilibrium-ordered reaction, 5'-methylthioadenosine is the first substrate to bind and 5-methylthioribose 1-phosphate is the first product to be released); Rattus norvegicus [Garbers 1978]
- S-methyl-5'-thioadenosine + phosphate = adenine + S-methyl-5-thio-alpha-D-ribose 1-phosphate (ordered bisubstrate biproduct reaction with methylthioadenosine the first substrate to add and adenine the last product to leave the enzyme); Drosophila melanogaster [Shugart 1981]
- S-methyl-5'-thioadenosine + phosphate = adenine + S-methyl-5-thio-alpha-D-ribose 1-phosphate (phosphorolytic mechanism); Rattus norvegicus, Caldariella acidophila, Homo sapiens [Pegg 1969, Carteni'-Farina 1979, Garbers 1978, Fabianowska-Majewska 1994]
- S-methyl-5'-thioadenosine + phosphate = adenine + S-methyl-5-thio-alpha-D-ribose 1-phosphate (sequential mechanism); Saccharolobus solfataricus, Caldariella acidophila [Cacciapuoti 1992, Zappia 1983]
- S-methyl-5'-thioadenosine + phosphate = adenine + S-methyl-5-thio-alpha-D-ribose 1-phosphate (subunit structure, model); Saccharolobus solfataricus [Appleby 2001]
- S-methyl-5'-thioadenosine + phosphate = adenine + S-methyl-5-thio-alpha-D-ribose 1-phosphate (transition state structure, computational modeling of the transition state, overview); Homo sapiens [Singh 2006]

Natural substrates and products:
- enzyme is involved in the methionine dependent tumor cell growth; Homo sapiens [Tang 2000]
- enzyme plays a role in purine and polyamine metabolism and in the regulation of transmethylation reactions; Homo sapiens [Nobori 1996]
- inverse correlation between enzyme expression and progression of melanocytic tumors, important role of enzyme inactivation in the development of melanomas; Homo sapiens [Behrmann 2003]
- involved in the catabolism of 5'-methylthioadenosine, adenosine, guanosine and inosine; Saccharolobus solfataricus [Cacciapuoti 1994]
- many malignant cells lack MTAP activity because of chromosomal loss or epigeneticregulation; Homo sapiens [Wild 2006]
- metabolic pathway, overview; Trypanosoma brucei brucei [Bacchi 1999]
- principal enzyme involved in purine synthesis via the salvage pathway, such that MTAP-negative cancers are solely dependent on de novo purine synthesis mechanisms, intracellular Mtap protein levels determine response to purine biosynthesis inhibitor L-alanosine, overview; Homo sapiens [Karikari 2005]
- 5'-deoxy-5'-(hydroxyethylthio)adenosine + phosphate -> adenine + 5-hydroxyethylthio-D-ribose 1-phosphate (preincubation of cells with the substrate lead to 22-37% inhibition of spermidine synthesis from ornithine and 2-7fold increased cytosolic levels of S-adenosyl-L-methionine and S-adenosyl-L-homocysteine, and up to 8fold increased cytosolic level of 5'-methyladenosine); Trypanosoma brucei brucei [Bacchi 1999]
- 5'-deoxy-5'-(hydroxyethylthio)adenosine + phosphate -> adenine + 5-hydroxyethylthio-D-ribose 1-phosphate (trypanocidal substrate analogue); Trypanosoma brucei brucei [Bacchi 1999]
- 5'-deoxy-5'-methylthioadenosine + phosphate -> adenine + 5'-deoxy-5'-methyl-thio-D-ribose-1-phosphate; Schistosoma mansoni [Torini 2016]
- 5'-deoxy-5'-methylthioadenosine + phosphate -> adenine + 5-methylthio-D-ribose 1-phosphate (involved in cardiac purine breakdown during ischemia); Homo sapiens [Slominska 2000]
- 5'-deoxy-5'-methylthioadenosine + phosphate -> adenine + 5-methylthio-D-ribose 1-phosphate (salvage reaction); Homo sapiens [Appleby 1999]
- 5'-deoxy-5'-methylthioadenosine + phosphate -> adenine + 5-methylthio-D-ribose 1-phosphate (substrate is a by-product of polyamine biosynthesis, which is essential for cell growth and proliferation); Homo sapiens [Appleby 1999]
- 5'-methylthioadenosine + phosphate -> adenine + 5-methylthio-D-ribose 1-phosphate; Saccharolobus solfataricus, Homo sapiens [Cacciapuoti 1994, Tang 2000]
- 5'-methylthioadenosine + phosphate -> adenine + 5-methylthio-D-ribose 1-phosphate (an antiproliferative effect on stimulated human lymphocytes and virally transformed mouse fibroblasts); Caldariella acidophila [Zappia 1983]
- 5'-methylthioadenosine + phosphate -> adenine + 5-methylthio-D-ribose 1-phosphate (important for the salvage of adenine and methionine); Homo sapiens [Yu 1997]
- 5'-methylthioadenosine + phosphate -> adenine + 5-methylthio-D-ribose 1-phosphate (involved in salvage of adenine and methionine from 5'-methylthioadenosine); Caldariella acidophila, Mus musculus, Homo sapiens [Carteni'-Farina 1979, Savarese 1990, Zappia 1983]
- 5'-methylthioadenosine + phosphate -> adenine + 5-methylthio-D-ribose 1-phosphate (physiological significance of 5'-methylthioadenosine cleavage is probably related to removal of the thioether which in turn exerts a significant inhibition on methyl transfer reactions); Caldariella acidophila [Carteni'-Farina 1979, Zappia 1983]
- 5'-methylthioadenosine + phosphate -> adenine + 5-methylthio-D-ribose 1-phosphate (the enzyme regulates ornithine decarboxylase by production of downstream metabolites. Tumor suppressor activity of MTAP may be due to its effect on ornithine decarboxylase activity); Saccharomyces cerevisiae [Subhi 2003]
- adenosine + phosphate -> adenine + D-ribose 1-phosphate; Leishmania donovani, Saccharolobus solfataricus [Koszalka 1986, Cacciapuoti 1994]
- adenosine + phosphate -> adenine + D-ribose 1-phosphate (the enzyme can use adenosine with the same efficiency as 5'-deoxy-5'-methylthioadenosine); Schistosoma mansoni [Torini 2016]
- guanosine + phosphate -> guanine + D-ribose 1-phosphate; Saccharolobus solfataricus [Cacciapuoti 1994]
- inosine + phosphate -> hypoxanthine + D-ribose 1-phosphate; Saccharolobus solfataricus [Cacciapuoti 1994]
- S-methyl-5'-thioadenosine + phosphate -> adenine + S-methyl-5-thio-alpha-D-ribose 1-phosphate; Homo sapiens, Trypanosoma brucei, Trypanosoma brucei TC221, uncultured bacterium, Leishmania infantum, Leishmania infantum LV50, Aeropyrum pernix [Singh 2006, Guan 2013, Lv 2013, Vodnala 2016, Bistulfi 2016, Becker 2015, Bartasun 2013, Czech 2013, Firestone 2017, Abid 2017, Schollmeyer 2023, Amano 2022]
- S-methyl-5'-thioadenosine + phosphate -> adenine + S-methyl-5-thio-alpha-D-ribose 1-phosphate (phosphorolysis); Homo sapiens [Parker 2005]
- S-methyl-5'-thioadenosine + phosphate -> adenine + S-methyl-5-thio-alpha-D-ribose 1-phosphate (recycling of 5'-methylthioadenosine, the byproduct from spermine and spermidine synthesis, to S-adenosylmethionine, the precursor for polyamine synthesis, pathway overview); Homo sapiens [Evans 2005]
- S-methyl-5'-thioadenosine + phosphate => adenine + S-methyl-5-thio-alpha-D-ribose 1-phosphate; Brucella melitensis [Kang 2014]

References:
[Pegg 1969] Pegg, A.E.; Williams-Ashman, H.G. Phosphate-stimulated breakdown of 5'-methylthioadenosine by rat ventral prostate (1969), Biochem. J., 115, 241-247.
[Carteni'-Farina 1979] Carteni'-Farina, M.; Oliva, A.; Romeo, G.; Napolitano, G.; De Rosa, M.; Gambacorta, A.; Zappia, V. 5'-Methylthioadenosine phosphorylase from Caldariella acidophila. Purification and properties (1979), Eur. J. Biochem., 101, 317-324.
[Garbers 1978] Garbers, D.L. Demonstration of 5'-methylthioadenosine phosphorylase activity in various rat tissues. Some properties of the enzyme from rat lung (1978), Biochim. Biophys. Acta, 523, 82-93.
[Lee 1993] Lee, S.H.; Cho, Y.D. Purification and properties of 5'-deoxy-5'methylthioadenosine phosphorylase from rat spleen (1993), Korean Biochem. J., 26, 433-439.
[Cacciapuoti 1992] Cacciapuoti, G.; Porcelli, M.; Bertoldo, C.; Zappia, V. Thermophilicity and thermostability of 5'-methylthioadenosine phosphorylase from Sulfolobus solfataricus (1992), Life Chem. Rep., 10, 75-81.
[Toorchen 1991] Toorchen, D.; Miller, R.L. Purification and characterization of 5'-deoxy-5'-methylthioadenosine (MTA) phosphorylase from human liver (1991), Biochem. Pharmacol., 41, 2023-2030.
[Savarese 1990] Savarese, T.M.; Harrington, S.; Nakamura, C.; Chen, Z.H.; Kumar, P.; Mikkilineni, A.; Abushanab, E.; Chu, S.H.; Parks, R.E. 5'-Deoxy-5'-methylthioadenosine phosphorylase. V. Acycloadenosine derivatives as inhibitors of the enzyme (1990), Biochem. Pharmacol., 40, 2465-2471.
[Ghoda 1988] Ghoda, L.Y.; Savarese, T.M.; Northup, C.H.; Parks, R.E.; Garofalo, J.; Katz, L.; Ellenbogen, B.B.; Bacchi, C.J. Substrate specificities of 5'-deoxy-5'-methylthioadenosine phosphorylase from Trypanosoma brucei brucei and mammalian cells (1988), Mol. Biochem. Parasitol., 27, 109-118.
[Koszalka 1986] Koszalka, G.W.; Krenitsky, T.A. 5'-Methyladenosine (MTA) phosphorylase from promastigotes of Leishmania donovani (1986), Adv. Exp. Med. Biol., 195B, 559-563.
[White 1982] White, M.W.; Vandenbark, A.A.; Barney, C.L.; Ferro, A.J. Structural analogs of 5'-methylthioadenosine as substrates and inhibitors of 5'-methylthioadenosine phosphorylase and as inhibitors of human lymphocyte transformation (1982), Biochem. Pharmacol., 31, 503-507.
[Shugart 1981] Shugart, L.; Mahoney, L.; Chastain, B. Kinetic studies of Drosophila melanogaster methylthioadenosine nucleoside phosphorylase (1981), Int. J. Biochem., 13, 559-564.
[Savarese 1981] Savarese, T.M.; Crabtree, G.W.; Parks, R.E. 5'-Methylthioadenosine phosphorylase. I. Substrate activity of 5'-deoxyadenosine with the enzyme from Sarcoma 180 cells (1981), Biochem. Pharmacol., 30, 189-199.
[Shugart 1979] Shugart, L.; Tancer, M.; Moore, J. Methylthioadenosine nucleoside phosphorylase activity in Drosophila melangoaster (1979), Int. J. Biochem., 10, 901-904.
[Zappia 1983] Zappia, V.; Carteni-Farina, M.; Romeo, G.; De Rosa, M.; Gambacorta, A. Purification and properties of 5'-methyladenosine phosphorylase from Caldariella acidophila (1983), Methods Enzymol., 94, 355-361.
[Zappia 1978] Zappia, V.; Oliva, A.; Cacciapuoti, G.; Galletti, P.; Mignucci, G.; Carteni-Farina, M. Substrate specificity of 5'-methylthioadenosine phosphorylase from human prostate (1978), Biochem. J., 175, 1043-1050.
[Ferro 1979] Ferro, A.J.; Wrobel, N.C.; Nicolette, J.A. 5-Methylthioribose 1-phosphate: a product of partially purified, rat liver 5'-methylthioadenosine phosphorylase activity (1979), Biochim. Biophys. Acta, 570, 65-73.
[Della Ragione 1986] Della Ragione, F.; Carteni-Farina, M.; Gragnaniello, V.; Schettino, M.I.; Zappia, V. Purification and characterization of 5'-deoxy-5'-methylthioadenosine phosphorylase from human placenta (1986), J. Biol. Chem., 261, 12324-12329.
[Della Ragione 1990] Della Ragione, F.; Oliva, A.; Gragnaniello, V.; Russo, G.L.; Palumbo, R.; Zappia, V. Physicochemical and immunological studies on mammalian 5'-deoxy-5'-methylthioadenosine phosphorylase (1990), J. Biol. Chem., 265, 6241-6246.
[Cacciapuoti 1994] Cacciapuoti, G.; Porcelli, M.; Bertoldo, C.; De Rosa, M.; Zappia, V. Purification and characterization of extremely thermophilic and thermostable 5'-methylthioadenosine phosphorylase from the archaeon Sulfolobus solfataricus. Purine nucleoside phosphorylase activity and evidence for intersubunit disulfide bonds (1994), J. Biol. Chem., 269, 24762-24769.
[Fabianowska-Majewska 1994] Fabianowska-Majewska, K.; Duley, J.; Fairbanks, L.; Simmonds, A.; Wasiak, T. Substrate specificity of methylthioadenosine phosphorylase from human liver (1994), Acta Biochim. Pol., 41, 391-395.
[Della Ragione 1996] Della Ragione, F.; Takabayashi, K.; Mastropietro, S.; Mercurio, C.; Oliva, A.; Russo, G.L.; Della Pietra, V.; Borriello, A.; Nobori, T.; et al. Purification and characterization of recombinant human 5'-methylthioadenosine phosphorylase: definite identification coding cDNA (1996), Biochem. Biophys. Res. Commun., 223, 514-519.
[Nobori 1996] Nobori, T.; Takabayashi, K.; Tran, P.; Orvis, L.; Batova, A.; Yu, A.L.; Carson, D.A. Genomic cloning of methylthioadenosine phosphorylase: a purine metabolic enzyme deficient in multiple different cancers (1996), Proc. Natl. Acad. Sci. USA, 93, 6203-6208.
[Yu 1997] Yu, J.; Batova, A.; Shao, L.e.; Carrera, C.J.; Yu, A.L. Presence of methylthioadenosine phosphorylase (MTAP) in hematopoietic stem/progenitor cells: its therapeutic implication for MTAP (-) malignancies (1997), Clin. Cancer Res., 3, 433-438.
[Cacciapuoti 1999] Cacciapuoti, G.; Fusco, S.; Caiazzo, N.; Zappia, V.; Porcelli, M. Heterologous expression of 5'-methylthioadenosine phosphorylase from the archaeon Sulfolobus solfataricus: characterization of the recombinant protein and involvement of disulfide bonds in thermophilicity and thermostability (1999), Protein Expr. Purif., 16, 125-135.
[Bacchi 1999] Bacchi, C.J.; Goldberg, B.; Rattendi, D.; Gorrell, T.E.; Spiess, A.J.; Sufrin, J.R. Metabolic effects of a methylthioadenosine phosphorylase substrate analog on african trypanosomes (1999), Biochem. Pharmacol., 57, 89-96.
[Appleby 1999] Appleby, T.C.; Erion, M.D.; Ealick, S.E. The structure of human 5'-deoxy-5'-methylthioadenosine phosphorylase at 1.7 A resolution provides insights into substrate binding and catalysis (1999), Structure, 7, 629-641.
[Slominska 2000] Slominska, E.M.; Kalsi, K.K.; Yacoub, M.H.; Smolenski, R.T. The role of 5'-deoxy-5'-methyl thioadenosine phosphorylase in cardiac adenosine breakdown and adenine production (2000), Adv. Exp. Med. Biol., 486, 159-162.
[Tang 2000] Tang, B.; Li, Y.N.; Kruger, W.D. Defects in methylthioadenosine phosphorylase are associated with but not responsible for methionine-dependent tumor cell growth (2000), Cancer Res., 60, 5543-5547.
[Cacciapuoti 2001] Cacciapuoti, G.; Servillo, L.; Moretti, M.A.; Porcelli, M. Conformational changes and stabilization induced by phosphate binding to 5'-methylthioadenosine phosphorylase from the thermophilic archaeon Sulfolobus solfataricus (2001), Extremophiles, 5, 295-302.
[Appleby 2001] Appleby, T.C.; Mathews, I.I.; Porcelli, M.; Cacciapuoti, G.; Ealick, S.E. Three-dimensional structure of a hyperthermophilic 5'-deoxy-5'-methylthioadenosine phosphorylase from Sulfolobus solfataricus (2001), J. Biol. Chem., 276, 39232-39242.
[Cacciapuoti 2003] Cacciapuoti, G.; Bertoldo, C.; Brio, A.; Zappia, V.; Porcelli, M. Purification and characterization of 5'-methylthioadenosine phosphorylase from the hyperthermophilic archaeon Pyrococcus furiosus. Substrate specificity and primary structure analysis (2003), Extremophiles, 7, 159-168.
[Behrmann 2003] Behrmann, I.; Wallner, S.; Komyod, W.; Heinrich, P.C.; Schuierer, M.; Buettner, R.; Bosserhoff, A.K. Characterization of methylthioadenosin phosphorylase (MTAP) expression in malignant melanoma (2003), Am. J. Pathol., 163, 683-690.
[Kadariya 2002] Kadariya, Y.; Nishioka, J.; Nakatani, K.; Nakashima, K.; Nobori, T. Deletion of dinucleotide repeat (DELTA14 allele) in the methylthioadenosine phosphorylase (MTAP) promoter and the allelotype of MTAP promoter in the Japanese population (2002), Jpn. J. Cancer Res., 93, 369-373.
[Lee 2004] Lee, J.E.; Settembre, E.C.; Cornell, K.A.; Riscoe, M.K.; Sufrin, J.R.; Ealick, S.E.; Howell, P.L. Structural comparison of MTA phosphorylase and MTA/AdoHcy nucleosidase explains substrate preferences and identifies regions exploitable for inhibitor design (2004), Biochemistry, 43, 5159-5169.
[Singh 2004] Singh, V.; Shi, W.; Evans, G.B.; Tyler, P.C.; Furneaux, R.H.; Almo, S.C.; Schramm, V.L. Picomolar transition state analogue inhibitors of human 5'-methylthioadenosine phosphorylase and X-ray structure with MT-immucillin-A (2004), Biochemistry, 43, 9-18.
[Kung 2005] Kung, P.P.; Zehnder, L.R.; Meng, J.J.; Kupchinsky, S.W.; Skalitzky, D.J.; Johnson, M.C.; Maegley, K.A.; Ekker, A.; Kuhn, L.A.; Rose, P.W.; Bloom, L.A. Design, synthesis, and biological evaluation of novel human 5'-deoxy-5'-methylthioadenosine phosphorylase (MTAP) substrates (2005), Bioorg. Med. Chem. Lett., 15, 2829-2833.
[Cacciapuoti 2004] Cacciapuoti, G.; Moretti, M.A.; Forte, S.; Brio, A.; Camardella, L.; Zappia, V.; Porcelli, M. Methylthioadenosine phosphorylase from the archaeon Pyrococcus furiosus. Mechanism of the reaction and assignment of disulfide bonds (2004), Eur. J. Biochem., 271, 4834-4844.
[Cacciapuoti 2005] Cacciapuoti, G.; Forte, S.; Moretti, M.A.; Brio, A.; Zappia, V.; Porcelli, M. A novel hyperthermostable 5'-deoxy-5'-methylthioadenosine phosphorylase from the archaeon Sulfolobus solfataricus (2005), FEBS J., 272, 1886-1899.
[Subhi 2003] Subhi, A.L.; Diegelman, P.; Porter, C.W.; Tang, B.; Lu, Z.J.; Markham, G.D.; Kruger, W.D. Methylthioadenosine phosphorylase regulates ornithine decarboxylase by production of downstream metabolites (2003), J. Biol. Chem., 278, 49868-49873.
[Evans 2004] Evans, G.B.; Furneaux, R.H.; Schramm, V.L.; Singh, V.; Tyler, P.C. Targeting the polyamine pathway with transition-state analogue inhibitors of 5'-methylthioadenosine phosphorylase (2004), J. Med. Chem., 47, 3275-3281.
[Wild 2006] Wild, P.J.; Meyer, S.; Bataille, F.; Woenckhaus, M.; Ameres, M.; Vgt, T.; Landthaler, M.; Pauer, A.; Klinkhammer-Schalke, M.; Hofstaedter, F.; Bosserhoff, A.K. Tissue microarray analysis of methylthioadenosine phosphorylase protein expression in melanocytic skin tumors (2006), Arch. Dermatol., 142, 471-476.
[Singh 2006] Singh, V.; Schramm, V.L. Transition-state structure of human 5-methylthioadenosine phosphorylase (2006), J. Am. Chem. Soc., 128, 14691-14696.
[Evans 2005] Evans, G.B.; Furneaux, R.H.; Lenz, D.H.; Painter, G.F.; Schramm, V.L.; Singh, V.; Tyler, P.C. Second generation transition state analogue inhibitors of human 5-methylthioadenosine phosphorylase (2005), J. Med. Chem., 48, 4679-4689.
[Karikari 2005] Karikari, C.A.; Mullendore, M.; Eshleman, J.R.; Argani, P.; Leoni, L.M.; Chattopadhyay, S.; Hidalgo, M.; Maitra, A. Homozygous deletions of methylthioadenosine phosphorylase in human biliary tract cancers (2005), Mol. Cancer Ther., 4, 1860-1866.
[Parker 2005] Parker, W.B.; Allan, P.W.; Ealick, S.E.; Sorscher, E.J.; Hassan, A.E.; Silamkoti, A.V.; Fowler, A.T.; Waud, W.R.; Secrist, J.A. Design and evaluation of 5-modified nucleoside analogs as prodrugs for an E. coli purine nucleoside phosphorylase mutant (2005), Nucleosides Nucleotides Nucleic Acids, 24, 387-392.
[Cacciapuoti 1996] Cacciapuoti, G.; Porcelli, M.; Bertoldo, C.; Fusco, S.; De Rosa, M.; Zappia, V. Extremely thermophilic and thermostable 5'-methylthioadenosine phosphorylase from the archaeon Sulfolobus solfataricus. Gene cloning and amino acid sequence determination. (1996), Eur. J. Biochem., 239, 632-637.
[Siu 2008] Siu, K.K.; Lee, J.E.; Sufrin, J.R.; Moffatt, B.A.; McMillan, M.; Cornell, K.A.; Isom, C.; Howell, P.L. Molecular determinants of substrate specificity in plant 5-methylthioadenosine nucleosidases (2008), J. Mol. Biol., 378, 112-128.
[Williamson 2007] Williamson, R.E.; Darrow, K.N.; Michaud, S.; Jacobs, J.S.; Jones, M.C.; Eberl, D.F.; Maas, R.L.; Liberman, M.C.; Morton, C.C. Methylthioadenosine phosphorylase (MTAP) in hearing: gene disruption by chromosomal rearrangement in a hearing impaired individual and model organism analysis (2007), Am. J. Med. Genet. A, 143A, 1630-1639.
[Alhebshi 2008] Alhebshi, H.M.; Pant, I.; Kaur, G.; Hashim, H.; Mabruk, M.J. Methylthioadenosine phosphorylase expression in cutaneous squamous cell carcinoma (2008), Asian Pac. J. Cancer Prev., 9, 291-294.
[Fernandez-Irigoyen 2008] Fernandez-Irigoyen, J.; Santamaria, M.; Sanchez-Quiles, V.; Latasa, M.U.; Santamaria, E.; Munoz, J.; Sanchez Del Pino, M.M.; Valero, M.L.; Prieto, J.; Avila, M.A.; Corrales, F.J. Redox regulation of methylthioadenosine phosphorylase in liver cells: molecular mechanism and functional implications (2008), Biochem. J., 411, 457-465.
[Miyazaki 2007] Miyazaki, S.; Nishioka, J.; Shiraishi, T.; Matsumine, A.; Uchida, A.; Nobori, T. Methylthioadenosine phosphorylase deficiency in Japanese osteosarcoma patients (2007), Int. J. Oncol., 31, 1069-1076.
[Basu 2007] Basu, I.; Cordovano, G.; Das, I.; Belbin, T.J.; Guha, C.; Schramm, V.L. A transition state analogue of 5-methylthioadenosine phosphorylase induces apoptosis in head and neck cancers (2007), J. Biol. Chem., 282, 21477-21486.
[Watanabe 2008] Watanabe, F.; Takao, M.; Inoue, K.; Nishioka, J.; Nobori, T.; Shiraishi, T.; Kaneda, M.; Sakai, T.; Yada, I.; Shimpo, H. Immunohistochemical diagnosis of methylthioadenosine phosphorylase (MTAP) deficiency in non-small cell lung carcinoma (2008), Lung Cancer, 63, 39-44.
[Luo 2008] Luo, M.; Schramm, V.L. Ribosyl geometry in the transition state of Streptococcus pneumoniae methylthioadenosine nucleosidase from the 3'-2H kinetic isotope effect (2008), J. Am. Chem. Soc., 130, 11617-11619.
[Gutierrez 2009] Gutierrez, J.A.; Crowder, T.; Rinaldo-Matthis, A.; Ho, M.C.; Almo, S.C.; Schramm, V.L. Transition state analogs of 5'-methylthioadenosine nucleosidase disrupt quorum sensing (2009), Nat. Chem. Biol., 5, 251-257.
[Oh 2008] Oh, S.I.; Park, J.; Yoon, S.; Kim, Y.; Park, S.; Ryu, M.; Nam, M.J.; Ok, S.H.; Kim, J.K.; Shin, J.S.; Kim, K.N. The Arabidopsis calcium sensor calcineurin B-like 3 inhibits the 5'-methylthioadenosine nucleosidase in a calcium-dependent manner (2008), Plant Physiol., 148, 1883-1896.
[Park 2009] Park, E.Y.; Choi, W.S.; Oh, S.I.; Kim, K.N.; Shin, J.S.; Song, H.K. Biochemical and structural characterization of 5-methylthioadenosine nucleosidases from Arabidopsis thaliana (2009), Biochem. Biophys. Res. Commun., 381, 619-624.
[Kadariya 2009] Kadariya, Y.; Yin, B.; Tang, B.; Shinton, S.A.; Quinlivan, E.P.; Hua, X.; Klein-Szanto, A.; Al-Saleem, T.I.; Bassing, C.H.; Hardy, R.R.; Kruger, W.D. Mice heterozygous for germ-line mutations in methylthioadenosine phosphorylase (MTAP) die prematurely of T-cell lymphoma (2009), Cancer Res., 69, 5961-5969.
[Sommer 2010] Sommer, J.; Itani, D.M.; Homlar, K.C.; Keedy, V.L.; Halpern, J.L.; Holt, G.E.; Schwartz, H.S.; Coffin, C.M.; Kelley, M.J.; Cates, J.M. Methylthioadenosine phosphorylase and activated insulin-like growth factor-1 receptor/insulin receptor: potential therapeutic targets in chordoma (2010), J. Pathol., 220, 608-617.
[Lubin 2009] Lubin, M.; Lubin, A. Selective killing of tumors deficient in methylthioadenosine phosphorylase: a novel strategy (2009), PLoS ONE, 4, e5735.
[Longshaw 2010] Longshaw, A.I.; Adanitsch, F.; Gutierrez, J.A.; Evans, G.B.; Tyler, P.C.; Schramm, V.L. Design and synthesis of potent sulfur-free transition state analogue inhibitors of 5'-methylthioadenosine nucleosidase and 5'-methylthioadenosine phosphorylase (2010), J. Med. Chem., 53, 6730-6746.
[Zhang 2006] Zhang, Y.; Porcelli, M.; Cacciapuoti, G.; Ealick, S.E. The crystal structure of 5-deoxy-5-methylthioadenosine phosphorylase II from Sulfolobus solfataricus, a thermophilic enzyme stabilized by intramolecular disulfide bonds (2006), J. Mol. Biol., 357, 252-262.
[Zhang 2012] Zhang, Y.; Zwart, P.H.; Ealick, S.E. A corrected space group for Sulfolobus sulfataricus 5'-deoxy-5'-methylthioadenosine phosphorylase II (2012), Acta Crystallogr. Sect. D, 68, 249-252.
[Guan 2011] Guan, R.; Ho, M.C.; Brenowitz, M.; Tyler, P.C.; Evans, G.B.; Almo, S.C.; Schramm, V.L. Entropy-driven binding of picomolar transition state analogue inhibitors to human 5-methylthioadenosine phosphorylase (2011), Biochemistry, 50, 10408-10417.
[Cacciapuoti 2011] Cacciapuoti, G.; Marabotti, A.; Fuccio, F.; Porcelli, M. Unraveling the structural and functional differences between purine nucleoside phosphorylase and 5-deoxy-5-methylthioadenosine phosphorylase from the archaeon Pyrococcus furiosus (2011), Biochim. Biophys. Acta, 1814, 1358-1366.
[Cacciapuoti 2012] Cacciapuoti, G.; Fuccio, F.; Petraccone, L.; Del Vecchio, P.; Porcelli, M. Role of disulfide bonds in conformational stability and folding of 5-deoxy-5-methylthioadenosine phosphorylase II from the hyperthermophilic archaeon Sulfolobus solfataricus (2012), Biochim. Biophys. Acta, 1824, 1136-1143.
[Buckoreelall 2012] Buckoreelall, K.; Sun, Y.; Hobrath, J.V.; Wilson, L.; Parker, W.B. Identification of Rv0535 as methylthioadenosine phosphorylase from Mycobacterium tuberculosis (2012), Tuberculosis, 92, 139-147.
[Porcelli 1997] Porcelli, M.; Cacciapuoti, G.; Fusco, S.; Massa, R.; d'Ambrosio, G.; Bertoldo, C.; De Rosa, M.; Zappia, V. Non-thermal effects of microwaves on proteins: thermophilic enzymes as model system (1997), FEBS Lett., 402, 102-106.
[Kang 2014] Kang, X.; Zhao, Y.; Jiang, D.; Li, X.; Wang, X.; Wu, Y.; Chen, Z.; Zhang, X.C. Crystal structure and biochemical studies of Brucella melitensis 5-methylthioadenosine/S-adenosylhomocysteine nucleosidase (2014), Biochem. Biophys. Res. Commun., 446, 965-970.
[Bagarolo 2015] Bagarolo, M.L.; Porcelli, M.; Martino, E.; Feller, G.; Cacciapuoti, G. Multiple disulfide bridges modulate conformational stability and flexibility in hyperthermophilic archaeal purine nucleoside phosphorylase (2015), Biochim. Biophys. Acta, 1854, 1458-1465.
[Guan 2013] Guan, R.; Tyler, P.C.; Evans, G.B.; Schramm, V.L. Thermodynamic analysis of transition-state features in picomolar inhibitors of human 5'-methylthioadenosine phosphorylase (2013), Biochemistry, 52, 8313-8322.
[Lv 2013] Lv, X.; Zhang, Y.; Rao, S.; Su, D.; Feng, D.; Wang, M.; Li, X.; Li, D.; Guo, H.; Zuo, X.; Xia, M.; Ouyang, H.; Ling, W.; Qiu, J. Association between rs10118757(A/G) in methylthioadenosine phosphorylase gene and coronary artery disease in Chinese Hans (2013), Gene, 526, 344-346.
[Vodnala 2016] Vodnala, M.; Ranjbarian, F.; Pavlova, A.; de Koning, H.P.; Hofer, A. Trypanosoma brucei methylthioadenosine phosphorylase protects the parasite from the antitrypanosomal effect of deoxyadenosine: implications for the pharmacology of adenosine antimetabolites (2016), J. Biol. Chem., 291, 11717-11726.
[Bistulfi 2016] Bistulfi, G.; Affronti, H.C.; Foster, B.A.; Karasik, E.; Gillard, B.; Morrison, C.; Mohler, J.; Phillips, J.G.; Smiraglia, D.J. The essential role of methylthioadenosine phosphorylase in prostate cancer (2016), Oncotarget, 7, 14380-14393.
[Becker 2015] Becker, A.P.; Scapulatempo-Neto, C.; Menezes, W.P.; Clara, C.; Machado, H.R.; Oliveira, R.S.; Neder, L.; Reis, R.M. Expression of methylthioadenosine phosphorylase (MTAP) in pilocytic astrocytomas (2015), Pathobiology, 82, 84-89.
[Bartasun 2013] Bartasun, P.; Cieslinski, H.; Bujacz, A.; Wierzbicka-Wos, A.; Kur, J. A study on the interaction of rhodamine B with methylthioadenosine phosphorylase protein sourced from an antarctic soil metagenomic library (2013), PLoS ONE, 8, e55697.
[Czech 2013] Czech, B.; Dettmer, K.; Valletta, D.; Saugspier, M.; Koch, A.; Stevens, A.P.; Thasler, W.E.; Mueller, M.; Oefner, P.J.; Bosserhoff, A.K.; Hellerbrand, C. Expression and function of methylthioadenosine phosphorylase in chronic liver disease (2013), PLoS ONE, 8, e80703.
[Firestone 2017] Firestone, R.S.; Cameron, S.A.; Karp, J.M.; Arcus, V.L.; Schramm, V.L. Heat capacity changes for transition-state analogue binding and catalysis with human 5'-methylthioadenosine phosphorylase (2017), ACS Chem. Biol., 12, 464-473 .
[Abid 2017] Abid, H.; Harigua-Souiai, E.; Mejri, T.; Barhoumi, M.; Guizani, I. Leishmania infantum 5'-methylthioadenosine phosphorylase presents relevant structural divergence to constitute a potential drug target (2017), BMC Struct. Biol., 17, 9-9 .
[Torini 2016] Torini, J.R.; Brandao-Neto, J.; DeMarco, R.; Pereira, H.D. Crystal structure of Schistosoma mansoni adenosine phosphorylase/5'-methylthioadenosine phosphorylase and its importance on adenosine salvage pathway (2016), PLoS Negl. Trop. Dis., 10, e0005178 .
[Schollmeyer 2023] Schollmeyer, J.; Waldburger, S.; Njo, K.; Yehia, H.; Kurreck, A.; Neubauer, P.; Riedel, S.L. Bioprocess development to produce a hyperthermostable S-methyl-5'-thioadenosine phosphorylase in Escherichia coli (2023), Biotechnol. Bioeng., 120, 3322-3334.
[Amano 2022] Amano, Y.; Matsubara, D.; Kihara, A.; Nishino, H.; Mori, Y.; Niki, T. Expression and localisation of methylthioadenosine phosphorylase (MTAP) in oral squamous cell carcinoma and their significance in epithelial-to-mesenchymal transition (2022), Pathology, 54, 294-301.